L-methionine biosynthesis via salvage pathway in Listeria welshimeri serovar 6b (strain ATCC 35897 / DSM 20650 / CCUG 15529 / CIP 8149 / NCTC 11857 / SLCC 5334 / V8)

Class: Amino-acid biosynthesis

Sub-pathway: S-methyl-5-thio-alpha-D-ribose 1-phosphate from S-methyl-5'-thioadenosine (hydrolase route)
Step 1 of 2: 5'-methylthioadenosine/S-adenosylhomocysteine nucleosidase, gene mtnN (lwe1507), UniProt A0AIU3, EC 3.2.2.9
  S-adenosyl-L-homocysteine + H2O = S-(5-deoxy-D-ribos-5-yl)-L-homocysteine + adenine [RHEA:17805]
  S-methyl-5'-thioadenosine + H2O = 5-(methylsulfanyl)-D-ribose + adenine [RHEA:13617]
  5'-deoxyadenosine + H2O => 5-deoxy-D-ribose + adenine [RHEA:29859]
  Function: Catalyzes the irreversible cleavage of the glycosidic bond in both 5'-methylthioadenosine (MTA) and S-adenosylhomocysteine (SAH/AdoHcy) to adenine and the corresponding thioribose, 5'-methylthioribose and S-ribosylhomocysteine, respectively. Also cleaves 5'-deoxyadenosine, a toxic by-product of radical S-adenosylmethionine (SAM) enzymes, into 5-deoxyribose and adenine.
  Evidence for the pathway: by sequence model
